# BAG6
Type: protein
Organism: Homo sapiens
Identifier: P46379
Protein name: Large proline-rich protein BAG6

Curated causal relations that act on it:
1. SGTA (Small glutamine-rich tetratricopeptide repeat-containing protein alpha) up-regulates the activity of BAG6 by binding.
  Evidence (PMID 24424410; Homo sapiens, HEK-293 cell): USP13 and gp78 control ubiquitination of Ubl4A.These data suggest that USP13 and gp78 play antagonizing roles in regulation of Ubl4A ubiquitination: While gp78 assembles ubiquitin chains on Ubl4A, USP13 antagonizes this activity to limit Ubl4A ubiquitination.Ubiquitination of Ubl4A preferentially occurs on Lys48. We identify the Bag6 cofactor Ubl4A as a shared substrate of gp78 and USP13. USP13 depletion is associated with hyper-ubiquitination of Ubl4A and altered interaction between the Bag6 complex and its co-chaperone SGTA. Because the interaction of Ubl4A with SGTA is mediated by positively-charged residues in Ubl4A including Lys48 (Chartron et al., 2012; Xu et al., 2012), which happens to be the major ubiquitination site, the simplest model to explain reduced Bag6-SGTA interaction in USP13 knockdown cells is that ubiquitin conjugates on Ubl4A sterically hinder SGTA binding.